Retrograde neurotrophin signalling

Organism: Homo sapiens
Source: Reactome R-HSA-177504

Neurotrophin-TRK complexes can be internalized and enter signalling vesicles, which travel retrogradely over long distances from distal nerve terminals to neuronal cell bodies. Such retrograde signalling by neurotrophin-TRK complexes regulates survival, synaptogenesis and maintenance of proper neural connectivity. The neurotrophin-TRK complex may use three distinct internalization pathways. Although Clathrin-mediated endocytosys appears to be the major internalization route, it is controversial whether it also represents the dominant pathway for retrograde transport and signalling. Pyncher-mediated endocytosis might be more relevant in this regard. Moreover, also caveolin-mediated endocytosis may play a role in NGF-TrkA internalization.
Retrograde transport of TRKs is microtubule-dependent: TRKs remain activated and bound to neurotrophins during retrograde transport. The current view is reflected in the signalling endosome model. It is a specialized vesicle containing ligand (NGF, BDNF) bound to its activated TRK receptor, together with activated downstream signalling proteins, transported by motor proteins (dyneins) from nerve terminals to remote cell bodies, where the receptors trigger signalling cascades.

Part of: Signaling by NTRK1 (TRKA)

Steps in order:

Step 1: Formation of clathrin-coated vesicle
Equation: Clathrin:AP-2 complex + Activated TrkA receptor complex → Activated TrkA receptor complex:Clathrin-coated vesicle
Location: plasma membrane
Both BDNF and NGF treatment recruits clathrin and AP2 (adaptor protein 2) proteins to the plasma membrane. Clathrin is the major protein of the polyhedral coat of vesicles. The AP2 complex mediates both the recruitment of clathrin to membranes and the recognition of sorting signals within the cytosolic tails of transmembrane cargo molecules.
Where:
  Clathrin:AP-2 complex = complex of 3xCLTA:3xCLTC, AP-2 complex
  3xCLTA:3xCLTC = complex of 3 CLTA, 3 CLTC
  AP-2 complex = complex of Adaptor protein complex 2 (AP-2) large adaptins, AP2M1, AP2B1, AP2S1
  Adaptor protein complex 2 (AP-2) large adaptins = any of AP2A1, AP2A2(1-939)
  Activated TrkA receptor complex = complex of 2 p-5Y-NTRK1, beta-NGF homodimer
  p-5Y-NTRK1: with O4'-phospho-L-tyrosine at 496, O4'-phospho-L-tyrosine at 676, O4'-phospho-L-tyrosine at 680, O4'-phospho-L-tyrosine at 681, O4'-phospho-L-tyrosine at 791
  beta-NGF homodimer = complex of 2 NGF
  Activated TrkA receptor complex:Clathrin-coated vesicle = complex of Clathrin:AP-2 complex, Activated TrkA receptor complex
Follows, from another pathway: TrkA receptor autophosphorylates (in TRKA activation by NGF)
Leads to: step 2

Step 2: Endocytosis (internalization) of clathrin-coated vesicle
Equation: Activated TrkA receptor complex:Clathrin-coated vesicle [plasma membrane] + GTP [cytosol] + SH3GL2 [plasma membrane] + H2O [cytosol] → Activated TrkA receptor complex:Clathrin-coated vesicle:Endophilin [plasma membrane] + GDP [cytosol] + Pi [cytosol]
Catalyst: Dynamin-1/2/3 [plasma membrane], GTPase activity (EC 3.6.5.-)
Dynamin is a microtubule-associated force-producing protein involved in producing microtubule bundles and able to bind and hydrolyze GTP. It is involved in vesicle trafficking processes and is necessary for endocytosis.
Dynamins are large GTPases that bind to PIP2-containing membranes, several SH3-domain containing proteins and cytoskeletal modifiers. They self-polymerize in a GTP dependent manner, catalyzing the scission of invaginating membranes during endocytosis (Praefcke & McMahon, 2004).
There are three dynamins in humans: dynamin I is neuron-specific; dynamin II shows ubiquitous expression; dynamin III is expressed in testis, brain, lung and blood platelets.
Where:
  Activated TrkA receptor complex:Clathrin-coated vesicle:Endophilin = complex of SH3GL2, Clathrin:AP-2 complex, Activated TrkA receptor complex
  Dynamin-1/2/3 = any of DNM1, DNM3, DNM2
References, PMID: 15040446
Leads to: step 3

Step 3: Axonal transport of NGF:Trk complexes
Equation: Activated TrkA receptor complex:Clathrin-coated vesicle:Endophilin → Activated TrkA receptor complex:Clathrin-coated vesicle:dynein:dynactin complex
Location: plasma membrane
Catalyst: DNAL4, microtubule motor activity
Of the internalized NGF:TRK complexes, many undergo recycling and/or proteolysis. Only a small fraction is retrogradely transported. Vesicles containing neurotrophin, activated receptors and downstream kinases are transported through axons by the action of dynein, which produces a force towards the end of microtubules.
Where:
  Activated TrkA receptor complex:Clathrin-coated vesicle:dynein:dynactin complex = complex of SH3GL2, Clathrin:AP-2 complex, Activated TrkA receptor complex
References, PMID: 11157096

Members (14): AP2A1, AP2A2, AP2B1, AP2M1, AP2S1, CLTA, CLTC, DNAL4, DNM1, DNM2, DNM3, NGF, NTRK1, SH3GL2